One subsystem of Model Exported from COBRA Toolbox (BioModels MODEL2408040004), a genome-scale metabolic model of an unnamed organism: 11 reactions and 3 genes.

- Adenosine 5'-triphosphate + Bicarbonate + Acetyl-CoA => Adenosine 5'-diphosphate + Orthophosphate + Malonyl-CoA in the cytoplasm. FAS2 (EC 6.4.1.2), no gene assigned. Need to check
- Acyl-carrier protein + Malonyl-CoA <=> CoA + Malonyl-[acyl-carrier protein] in the cytoplasm. FAS4 (EC 2.3.1.39), encoded by COBRAProtein288.
- 12 Hydron + 12 NADPH + Acetyl-[acyl-carrier protein] + 6 Malonyl-[acyl-carrier protein] => 6 H2O + 6 CO2 + 12 NADP+ + C140_ACP + 6 Acyl-carrier protein in the cytoplasm. FAS5 (EC 6.2.1.9), encoded by COBRAProtein289.
- Acetyl-CoA + Acyl-carrier protein <=> CoA + Acetyl-[acyl-carrier protein] in the cytoplasm. FAS1 (EC 2.3.1.38), no gene assigned.
- 14 Hydron + 14 NADPH + Acetyl-[acyl-carrier protein] + 7 Malonyl-[acyl-carrier protein] => 7 H2O + 7 CO2 + 14 NADP+ + C160_ACP + 7 Acyl-carrier protein in the cytoplasm. FAS6 (EC 2.3.1.39), encoded by COBRAProtein289. ?? Not in metacyc
- 13 Hydron + 13 NADPH + Acetyl-[acyl-carrier protein] + 7 Malonyl-[acyl-carrier protein] => 7 H2O + 7 CO2 + 13 NADP+ + C161_ACP + 7 Acyl-carrier protein in the cytoplasm. FAS7, encoded by COBRAProtein289.
- S-adenosyl-L-methionine + C161_ACP => S-Adenosyl-L-homocysteine + C17CYC_ACP in the cytoplasm. FAS10, no gene assigned.
- 16 Hydron + 16 NADPH + Acetyl-[acyl-carrier protein] + 8 Malonyl-[acyl-carrier protein] => 8 H2O + 8 CO2 + 16 NADP+ + C180_ACP + 8 Acyl-carrier protein in the cytoplasm. FAS8, encoded by COBRAProtein289.
- 15 Hydron + 15 NADPH + Acetyl-[acyl-carrier protein] + 8 Malonyl-[acyl-carrier protein] => 8 H2O + 8 CO2 + 15 NADP+ + C181_ACP + 8 Acyl-carrier protein in the cytoplasm. FAS9, encoded by COBRAProtein289.
- S-adenosyl-L-methionine + C181_ACP => S-Adenosyl-L-homocysteine + C19CYC_ACP in the cytoplasm. FAS11, no gene assigned.
- Acetyl-CoA + Malonyl-[acyl-carrier protein] => CO2 + CoA + Acetoacetyl-[acp] in the cytoplasm. FAS23 (EC 2.3.1.180), encoded by COBRAProtein376.

Subsystem: Fatty acid biosynthesis